Organism: Xanthomonas campestris pv. campestris (strain 8004)

Member: Fructose-1,6-bisphosphatase class 1, gene fbp (XC_0098), UniProt Q4V0I4, EC 3.1.3.11
  beta-D-fructose 1,6-bisphosphate + H2O = beta-D-fructose 6-phosphate + phosphate [RHEA:11064]
  Cofactors: Mg(2+)
  Location: Cytoplasm
  Evidence for the pathway: by sequence model
Member: Glucose-6-phosphate isomerase, gene pgi (XC_2465), UniProt Q4UTV8, EC 5.3.1.9
  alpha-D-glucose 6-phosphate = beta-D-fructose 6-phosphate [RHEA:11816]
  Location: Cytoplasm
  Evidence for the pathway: by sequence model
Member: Triosephosphate isomerase, gene tpiA (XC_1587), UniProt Q4UWC0, EC 5.3.1.1
  D-glyceraldehyde 3-phosphate = dihydroxyacetone phosphate [RHEA:18585]
  Location: Cytoplasm
  Evidence for the pathway: by sequence model

Pathway: gluconeogenesis (carbohydrate biosynthesis) in Xanthomonas campestris pv. campestris (strain 8004).
